Ortholog: cation channel sperm-associated protein 3
KEGG ortholog K16891
Symbol: CATSPER3

## Functional classification
* KEGG Orthology (KO) > Brite Hierarchies > Protein families: signaling and cellular processes > Cilium and associated proteins
* KEGG Orthology (KO) > Brite Hierarchies > Protein families: signaling and cellular processes > Ion channels
* Cilium and associated proteins > Motile cilia and associated proteins > Sperm associated proteins
* Ion channels > Voltage-gated cation channels > Calcium channel, sperm-associated (CatSper)

## Genes in model organisms
* Homo sapiens (human): CATSPER3
* Mus musculus (house mouse): Catsper3

## Cross-references
* GO: 0005227 0005245
* TC: 1.A.1.19.1 1.A.1.19.3

## References
* Arias JM et al. Cloning of a novel one-repeat calcium channel-like gene. Biochem Biophys Res Commun 303:31-6 (2003) doi:10.1016/S0006-291X(03)00276-6
